EC 5.6.2.1: DNA topoisomerase (BRENDA) (part 14 of 16)
Reaction: ATP-independent breakage of single-stranded DNA, followed by passage and rejoining

Protein in Plasmodium falciparum: studied in [Bodley 1998, Reguera 2006, Cortopassi 2014]
Substrates and products in Plasmodium falciparum: supercoiled DNA -> relaxed closed circular DNA (relaxation) [Bodley 1998]
Inhibitors (-) in Plasmodium falciparum: camptothecins [Bodley 1998]; camptothecin (class I topoisomerase poison. Pentacyclic natural alkaloid producted by the plant Camptotheca accuminata. Camptothecin is cytotoxic for the erythrocytic forms of Plasmodium falciparum) [Reguera 2006]; (6aR,11aS)-11-[(4-methylphenyl)sulfonyl]-6,6a,11,11a-tetrahydro-5H-benzo[a]carbazole (binds selectively to PfTopoI) [Cortopassi 2014]; (7aR,12aS)-5-methylidene-12-[(4-methylphenyl)sulfonyl]-7,7a,12,12a-tetrahydrobenzo[6,7]chromeno[4,3-b]indol-13(5H)-one [Cortopassi 2014]; (7aS,12aS)-10-methoxy-5-methylidene-5,7,7a,12a-tetrahydro-13H-[1]benzofuro[3,2-c]benzo[g]chromen-13-one [Cortopassi 2014]; (7aS,12aS)-11-methoxy-5-methylidene-13-oxo-5,7a,12a,13-tetrahydro-7H-[1]benzofuro[3,2-c]benzo[g]chromene-9-carbaldehyde [Cortopassi 2014]; (7aS,12aS)-5-methylidene-5,7,7a,12a-tetrahydro-13H-[1]benzofuro[3,2-c]benzo[g]chromen-13-one [Cortopassi 2014]; camptothecin [Cortopassi 2014]; methyl (7aS,12aS)-5-methylidene-13-oxo-5,7a,12a,13-tetrahydro-7H-[1]benzofuro[3,2-c]benzo[g]chromene-9-carboxylate [Cortopassi 2014]; isolation of six synthetic isoflavonoid derivatives that dock in the binding site of inhibitors camptothecin and topotecan inside the enzyme, cytotoxicity in CQ-sensitive (3D7) or CQ-resistant (W2) parasites, overview [Cortopassi 2014]; topotecan [Cortopassi 2014]
Subunits in Plasmodium falciparum: monomer (Three structural domains, N-terminus domain (134 amino acids) poorly conserved, a 500 amino acid length block of conserved amino acids with high homology to the core domain of the human protein, the C-terminal domain is smaller than the hosts' but conserves the active tyrosine at position 798 which makes the enzyme fully active) [Reguera 2006]; regulation of DNA topoisomerase I, different expression patterns described in the distinct life cycle stages of Plasmodium falciparum. An indirect evidence of potential post-translational mechanisms which could operate on Plasmodium topoisomerases at different stages of its life cycle [Reguera 2006]
Molecular weight in Plasmodium falciparum: 104000 Da [Reguera 2006]
Application in Plasmodium falciparum: drug development (DNA topoisomerase I is a potential target for chemotherapy) [Reguera 2006]; drug development (the enzyme is a potential selective target for chemotherapy and drug development against malaria) [Cortopassi 2014]
Names used in Plasmodium falciparum: DNA topoisomerase I [Reguera 2006, Cortopassi 2014]; PfTopI [Reguera 2006]; PfTopoI [Cortopassi 2014]; Topoisomerase I [Cortopassi 2014]

Protein in Mammalia: studied in [Minagawa 1997, Chabot 1997, Rodriguez-Campos 1996, Alpan 2007, Reguera 2006, Topcu 2008]
Substrates and products in Mammalia: supercoiled DNA -> relaxed closed circular DNA (relaxation) [Minagawa 1997, Chabot 1997, Rodriguez-Campos 1996]
Inhibitors (-) in Mammalia: 7-Ethyl-10-hydroxy-camptothecin (review of clinical pharmacokinetics) [Chabot 1997]; 7-ethyl-10-[4-(1-piperidino)-1-piperidino]-carbonyloxy-camptothecin (i.e. irinotecan; review of clinical pharmacokinetics) [Chabot 1997]; elsamicin A might not be a topoisomerase I inhibitor, but behaves as an intercalating agent in DNA unwinding [Rodriguez-Campos 1996]; 4-(1H-benzimidazole-2-yl)phenol (Cpd III, 1H-benzimidazole derivative) [Alpan 2007]; 5-chloro-4-(1H-benzimidazole-2-yl)phenol (Cpd I, 1H-benzimidazole derivative) [Alpan 2007]; 5-methyl-4-(1H-benzimidazole-2-yl)phenol (Cpd II, 1H-benzimidazole derivative) [Alpan 2007]; camptothecin (inhibitor of topoisomerase I) [Alpan 2007]; helichrysinA (flavonoid in Helichrysum pamphylicum) [Topcu 2008]; isoquercitrin (flavonoid in Helichrysum pamphylicum) [Topcu 2008]; luteolin (highest degree of inhibition, flavonoid in Helichrysum pamphylicum) [Topcu 2008]; luteolin 4'-O-beta-D-glucoside (flavonoid in Helichrysum pamphylicum) [Topcu 2008]; naringenin (lowest degree of inhibition, flavonoid in Helichrysum pamphylicum) [Topcu 2008]
Source tissue in Mammalia: ovarian cancer cell line (a cisplatin resistant subline of the KF epithelial ovarian carcinoma cell line) [Minagawa 1997]
Subunits in Mammalia: monomer (765 amino acids. All type IB topoisomerases contain a conserved SKXXY signature in the regionin which a tyrosine residue is the DNA-cleaving amino acid) [Reguera 2006]
Molecular weight in Mammalia: 91000 Da [Reguera 2006]
Application in Mammalia: drug development (topoisomerase poisoning has been recognized as an effective approach for the development of chemotherapeutics) [Alpan 2007]; drug development (DNA topoisomerase I is a potential target for chemotherapy) [Reguera 2006]
Names used in Mammalia: DNA topoisomerase I [Alpan 2007, Reguera 2006, Topcu 2008]; Topo I [Alpan 2007]; Type I DNA topoisomerase [Topcu 2008]

Protein in Staphylococcus aureus: topA (Q06AK7) [Park 2011]
Substrates and products in Staphylococcus aureus: Sau-TopoI enzyme converts negatively supercoiled form I DNA to relaxed form II DNA in ATP-independent and Mg2+-dependent manners. Cleavage site mapping shows that the enzyme preferentially binds to and cleaves the sequence GGNN-/-CAT, with N and -/- representing any nucleotide and cleavage site, respectively [Park 2011]
Cofactors in Staphylococcus aureus: no dependence on ATP [Park 2011]
Metals and ions in Staphylococcus aureus: Cu2+ (can partially substitute for Mg2+) [Park 2011]; Mg2+ (dependent on, most favorable divalent cation for the relaxation activity of the enzyme) [Park 2011]; the enzyme shows no relaxation activity on supercoiled DNA in the absence of divalent cations, no or poor stimulation by Ca2+ and Mn2+ [Park 2011]; NaCl (stimulates DNA relaxation at 50 mM) [Park 2011]; Zn2+ (can partially substitute for Mg2+) [Park 2011]
Inhibitors (-) in Staphylococcus aureus: camptothecin [Park 2011]; EDTA (complete inhibition of DNA relaxation at 10 mM) [Park 2011]; no inhibition by nalidixic acid and etoposide, and by spermidine [Park 2011]; NaCl (inhibits DNA relaxation at over 60 mM) [Park 2011]
Specific activity in Staphylococcus aureus: 5000 U, with one unit topoisomerase activity defined as the amount of enzyme required to relax 50% of supercoiled pGEM3zf(-) DNA (200 ng) for 30 min at 37°C, pH 8.0, in the presence of 5 mM of MgCl2, recombinant enzyme [Park 2011]
Subunits in Staphylococcus aureus: domain mapping analysis shows that the enzyme is composed of conserved four domains, I through IV, together with a variable C-terminal region containing a unique domain V [Park 2011]
pH optimum in Staphylococcus aureus: 7.5 [Park 2011]
pH range in Staphylococcus aureus: 6-11 (activity range at 37°C, inactive below pH 5.0) [Park 2011]
Temperature optimum in Staphylococcus aureus: 37-40 °C [Park 2011]
Temperature range in Staphylococcus aureus: 37-70 °C (50% of maximal activity at 70°C) [Park 2011]
Cloning in Staphylococcus aureus: gene Sau-TopoI, DNA and amino acid sequence determination and analysis, sequence comparisons, expression of His-tagged enzyme in Escherichia coli strain DH5alpha [Park 2011]
Purification in Staphylococcus aureus: recombinant His-tagged TopoI from Escherichia coli strain DH5alpha by ammonium sulfate fractionation and nickel affinity chromatography [Park 2011]
Names used in Staphylococcus aureus: topoI [Park 2011]; type IA DNA topoisomerase [Park 2011]

Protein in Geobacillus stearothermophilus: studied in [Yamamoto 1985]
Substrates and products in Geobacillus stearothermophilus: supercoiled DNA -> relaxed closed circular DNA (relaxation) [Yamamoto 1985]; supercoiled DNA -> relaxed closed circular DNA (specific for negatively supercoiled DNA, no activity with positively supercoiled DNA) [Yamamoto 1985]; supercoiled DNA -> relaxed closed circular DNA (cleavage sites on pNSI DNA) [Yamamoto 1985]
Metals and ions in Geobacillus stearothermophilus: Ca2+ (CaCl2 slightly increases activity of enzyme forms MW 100000 and MW 110000 in presence of 150 mM NaCl. Activates enzyme form MW 150000 to the same extent as MgCl2) [Yamamoto 1985]; Mg2+ (enzyme forms MW 100000 and MW 110000: addition of both 5 mM Mg2+ and 5 mM NaCl markedly increases activity. Little activity in presence of 2.5-7.5 mM MgCl2 alone. Enzyme form MW 150000: only MgCl2 is required for full activity, maximal activation at 5 mM) [Yamamoto 1985]; Mn2+ (slightly increases activity of enzyme forms MW 100000 and MW 110000 in presence of 150 mM NaCl) [Yamamoto 1985]; Na+ (enzyme forms MW 100000 and MW 110000: addition of both 5 mM Mg2+ and 5 mM NaCl markedly increases activity, optimal NaCl concentration is 150-200 mM, inhibition above 300 mM) [Yamamoto 1985]
Inhibitors (-) in Geobacillus stearothermophilus: KCl (can partially replace for NaCl in activation of enzyme forms MW 100000 and MW 110000) [Yamamoto 1985]; Na+ (enzyme forms MW 100000 and MW 110000: inhibition above 300 mM NaCl. Enzyme form MW 150000: inhibition above 50 mM NaCl) [Yamamoto 1985]; NH4Cl (can partially replace for NaCl in activation of enzyme forms MW 100000 and MW 110000) [Yamamoto 1985]
Molecular weight in Geobacillus stearothermophilus: 80000 Da (4 forms of DNA topoisomerase I with MW 80000, MW 100000, MW 110000, and MW 150000, PAGE, gel filtration) [Yamamoto 1985]; 100000 Da (4 forms of DNA topoisomerase I with MW 80000, MW 100000, MW 110000, and MW 150000, PAGE, gel filtration) [Yamamoto 1985]; 110000 Da (4 forms of DNA topoisomerase I with MW 80000, MW 100000, MW 110000, and MW 150000, PAGE, gel filtration) [Yamamoto 1985]; 150000 Da (4 forms of DNA topoisomerase I with MW 80000, MW 100000, MW 110000, and MW 150000, PAGE, gel filtration) [Yamamoto 1985]
pH optimum in Geobacillus stearothermophilus: 7.5-8.5 [Yamamoto 1985]
Temperature optimum in Geobacillus stearothermophilus: 65-70 °C [Yamamoto 1985]
Temperature range in Geobacillus stearothermophilus: 55-75 °C (55°C: about 90% of maximal activity, 75°C: about 60% of maximal activity. No activity below 37°C) [Yamamoto 1985]
Thermal stability in Geobacillus stearothermophilus: 65 °C (30 min, 10 mM Tris-HCl buffer, pH 7.5, 1 mM EDTA, 5 mM 2-mercaptoethanol, 0.5 mM PMSF, 10% glycerol, 150 mM NaCl, protein concentration 1.5 mg/ml, enzyme forms MW 80000, MW 100000 and MW 110000, stable) [Yamamoto 1985]; 75 °C (30 min, 10 mM Tris-HCl buffer, pH 7.5, 1 mM EDTA, 5 mM 2-mercaptoethanol, 0.5 mM PMSF, 10% glycerol, 150 mM NaCl, protein concentration 1.5 mg/ml, enzyme forms MW 80000, MW 100000 and MW 110000, 30% loss of activity) [Yamamoto 1985]
Purification in Geobacillus stearothermophilus: partial [Yamamoto 1985]

Protein in Bacillus cereus: studied in [Li 2005]; topB (Q81IH1) (ATCC14579) [Li 2006]
Reaction and mechanism in Bacillus cereus: ATP-independent breakage of single-stranded DNA, followed by passage and rejoining (bcTopo IIIbeta does not act on partially relaxed DNA. In contrast to ecTopo III Escherichia coli topoisomerase bcTopo IIIbeta can not further relax this substrate. bcTopo IIIbeta and ecTopo III exhibit comparable single stranded DNA binding activities and cleavage site specificities. bcTopo IIIbeta does not possess decatenation activity. Unlike ecTopo III, bcTopo III beta is not capable of decatenating replication intermediates) [Li 2006]
Substrates and products in Bacillus cereus: no decatenation activity [Li 2005]; negatively supercoiled DNA -> relaxed DNA [Li 2005]
Metals and ions in Bacillus cereus: Mg2+ (required for relaxation activity) [Li 2005]
Inhibitors (-) in Bacillus cereus: Mg2+ (Effect of Mg2+ on bcTopo IIIbeta and ecTopo III-mediated DNA relaxation assays, high concentrations of Mg2+ (>2 mM) inhibit the relaxation) [Li 2006]
Variants in Bacillus cereus: An experiment was performed to assess the ability of bcTopo IIIbeta to substitute for ecTopo III in vivo. bcTopo IIIbeta can not substitute for the loss of ecTopo III in Escherichia coli [Li 2006]
Molecular weight in Bacillus cereus: 82000 Da [Li 2006]
pH optimum in Bacillus cereus: 9.8 (optimal pH for the bcTopo IIIbeta-mediated superhelical DNA relaxation is 9.8 or higher) [Li 2006]
pH range in Bacillus cereus: 6.5-10.4 (bcTopo IIIbeta relaxes supercoiled DNA in a pH dependent manner. Distributive patterns of partially relaxed topoisomers appear with an increase of pH. Comparison with ecTopo III Escherichia coli topoisomerase characteristics) [Li 2006]
Temperature optimum in Bacillus cereus: 52 °C (assay at) [Li 2006]
Temperature range in Bacillus cereus: 37-65 °C (Effect of temperature on bcTopo IIIbeta mediated DNA relaxation assay. Comparison with ecTopo III Escherichia coli topoisomerase characteristics) [Li 2006]
Cloning in Bacillus cereus: cloned into T7 RNA polymerase-regulated plasmid expression vectors, expression in Escherichia coli [Li 2005]; BL21(alphatopB) cells [Li 2006]
Purification in Bacillus cereus: following the protocols for the purification of ecTopo III [Li 2006]
Names used in Bacillus cereus: bcTopo I [Li 2005]; DNA topoisomerase I [Li 2005]; bcTopo IIIbeta [Li 2006]; topoisomerase IIIbeta (subfamily of prokaryotic type IA topoisomerases that are different from the prototypical ecTopo I and ecTopo III-like enzymes) [Li 2006]

Protein in Oryza sativa: studied in [Yoshida 1991]
Substrates and products in Oryza sativa: supercoiled DNA -> relaxed closed circular DNA (relaxation) [Yoshida 1991]
Metals and ions in Oryza sativa: Na+ (maximal activity at 75 mM) [Yoshida 1991]
Inhibitors (-) in Oryza sativa: Berenil [Yoshida 1991]; camptothecins (no inhibition) [Yoshida 1991]; coumermycin (weak) [Yoshida 1991]; Dextran sulfate [Yoshida 1991]; diethyl dicarbonate [Yoshida 1991]; EDTA [Yoshida 1991]; Ethidium bromide (no inhibition) [Yoshida 1991]; heparin [Yoshida 1991]; Na+ (above 100 mM) [Yoshida 1991]; novobiocin (weak) [Yoshida 1991]; PCMB [Yoshida 1991]
Source tissue in Oryza sativa: seed [Yoshida 1991]
Molecular weight in Oryza sativa: 80000 Da (gel filtration) [Yoshida 1991]
pH optimum in Oryza sativa: 7 [Yoshida 1991]
pH range in Oryza sativa: 5.5-9.5 (50% of maximal activity at pH 5.5 and pH 9.5) [Yoshida 1991]
Purification in Oryza sativa: partial [Yoshida 1991]

Protein in Bifidobacterium breve: studied in [Kohsaka 1989]
Substrates and products in Bifidobacterium breve: supercoiled DNA -> relaxed closed circular DNA (relaxation) [Kohsaka 1989]; supercoiled DNA -> relaxed closed circular DNA (specific for negatively supercoiled DNA, no activity with positively supercoiled DNA) [Kohsaka 1989]
Metals and ions in Bifidobacterium breve: Ca2+ (divalent cation required Ca2+ or Mg2+) [Kohsaka 1989]; K+ (stimulates) [Kohsaka 1989]; Mg2+ (Mg2+ or Ca2+ required) [Kohsaka 1989]; Mg2+ (optimal concentration 5-15 mM) [Kohsaka 1989]; Mn2+ (stimulates) [Kohsaka 1989]; Na+ (stimulates, optimal concentration: 50-100 mM) [Kohsaka 1989]
Inhibitors (-) in Bifidobacterium breve: actinomycin D [Kohsaka 1989]; camptothecins (no inhibition) [Kohsaka 1989]; Ethidium bromide [Kohsaka 1989]; Na+ (above 150 mM) [Kohsaka 1989]; Neomycin sulfate [Kohsaka 1989]; single-stranded DNA (heat-denatured single-stranded DNA) [Kohsaka 1989]
pH optimum in Bifidobacterium breve: 6.5-7 [Kohsaka 1989]
Storage in Bifidobacterium breve: -20°C, stable for more than 1 year [Kohsaka 1989]

Protein in Trypanosoma brucei: studied in [Bakshi 2004]; Tb04.2L9.490;Tb927.4.1330 (Q581U8) [Reguera 2006]
Inhibitors (-) in Trypanosoma brucei: Berberine (is a polyheterocyclic class I topoisomerase inhibitor with a structure resembling the intercalant drug benzo[a]acridine. Several berberine analogues tested) [Reguera 2006]; camptothecin (class I topoisomerase poison. Pentacyclic natural alkaloid produced by the plant Camptotheca accuminata) [Reguera 2006]; irinotecan (water soluble derivatives of camptothecin, hardly effective against bloodstream forms of Trypanosoma brucei) [Reguera 2006]; rebeccamycin [Reguera 2006]; topotecan hydrochloride (water soluble derivatives of camptothecin, hardly effective against bloodstream forms of Trypanosoma brucei) [Reguera 2006]
Subunits in Trypanosoma brucei: x * 90000 + x * 36000, the large subunit contains the DNA-binding domain, the small subunit contains the catalytic domain, each subunit is essential for trypanosome survival [Bakshi 2004]; multimeric status of Trypanosoma brucei TopI. Molecular mass determination by gel filtration chromatography suggests that the native enzyme might exist as a tetrameric active A2B2 form or two heterodimers would facilitate the binding at the helical crossover points of DNA [Reguera 2006]
Molecular weight in Trypanosoma brucei: 36000 Da (x * 90000 + x * 36000, the large subunit contains the DNA-binding domain, the small subunit contains the catalytic domain, each subunit is essential for trypanosome survival) [Bakshi 2004]; 90000 Da (x * 90000 + x * 36000, the large subunit contains the DNA-binding domain, the small subunit contains the catalytic domain, each subunit is essential for trypanosome survival) [Bakshi 2004]
pI in Trypanosoma brucei: overall charge difference observed, proposed that the protein regions bearing these differences may contribute to establishing ionic interactions that hold the subunits together [Reguera 2006]; 5.21 (small subunit) [Reguera 2006]; 9.47 (large subunit) [Reguera 2006]
Application in Trypanosoma brucei: drug development (DNA topoisomerase I is a potential target for chemotherapy) [Reguera 2006]
Names used in Trypanosoma brucei: topoisomerase IB [Bakshi 2004]; DNA topoisomerase I [Reguera 2006]

Protein in Arabidopsis thaliana: TOP1A (P30181) [Sirikantaramas 2008, Liu 2014]; studied in [Kupriyanova 2017]
Activators (+) in Arabidopsis thaliana: D-galactose [Sirikantaramas 2008]; D-glucose [Sirikantaramas 2008]
Inhibitors (-) in Arabidopsis thaliana: camptothecin [Sirikantaramas 2008]
Function in Arabidopsis thaliana: physiological function (the enzyme is required for stem cell regulation in shoot and floral meristems as well as adaptive response to light and flower development) [Kupriyanova 2017]; physiological function (the enzyme is required for the termination of floral stem cell maintenance and is required for the repression of WUS expression in flower development. The enzyme decreases nucleosome density which probably allows the binding of factors that either recruit polycomb group proteins or counteract polycomb group-mediated regulation) [Liu 2014]
Localisation in Arabidopsis thaliana: nucleosome [Liu 2014]
Source tissue in Arabidopsis thaliana: flower [Liu 2014]
Cloning in Arabidopsis thaliana: expressed in Saccharomyces cerevisiae [Sirikantaramas 2008]
Application in Arabidopsis thaliana: drug development (comparison of the target sites in plants exploited for obtaining additional information on drug-target interaction and for designing advanced drugs to prevent resistance in cancer cells and combat drug resistance) [Sirikantaramas 2008]
Names used in Arabidopsis thaliana: AtTop1 [Sirikantaramas 2008]; Top1 [Sirikantaramas 2008]; Topoisomerase I [Sirikantaramas 2008]; DNA topoisomerase I alpha [Kupriyanova 2017]; TOP1alpha [Kupriyanova 2017, Liu 2014]; topoisomerase 1alpha [Liu 2014]

Protein in Camptotheca acuminata: camptothecin producing plant [Sirikantaramas 2008]; Top1 (B2DDA7) [Sirikantaramas 2015]
Activators (+) in Camptotheca acuminata: D-galactose [Sirikantaramas 2008]; D-glucose [Sirikantaramas 2008]
Inhibitors (-) in Camptotheca acuminata: camptothecin [Sirikantaramas 2008, Sirikantaramas 2015]; isorauhimbinic acid [Sirikantaramas 2015]; topotecan [Sirikantaramas 2015]; yohimbinic acid [Sirikantaramas 2015]
Source tissue in Camptotheca acuminata: leaf (young) [Sirikantaramas 2008]; leaf [Sirikantaramas 2015]
Variants in Camptotheca acuminata: V617G (the mutant is resistant against topotecan) [Sirikantaramas 2015]
Cloning in Camptotheca acuminata: expressed in Saccharomyces cerevisiae strain RS190 [Sirikantaramas 2015]
Application in Camptotheca acuminata: drug development (comparison of the target sites in plants exploited for obtaining additional information on drug-target interaction and for designing advanced drugs to prevent resistance in cancer cells and combat drug resistance) [Sirikantaramas 2008]
Names used in Camptotheca acuminata: Ca-Top1 [Sirikantaramas 2008]; Top1 [Sirikantaramas 2008, Sirikantaramas 2015]; Topoisomerase I [Sirikantaramas 2008]; DNA topoisomerase I [Sirikantaramas 2015]

Protein in Ophiorrhiza pumila: camptothecin producing plant [Sirikantaramas 2008]; studied in [Sirikantaramas 2015]
Activators (+) in Ophiorrhiza pumila: D-galactose [Sirikantaramas 2008]; D-glucose [Sirikantaramas 2008]
Inhibitors (-) in Ophiorrhiza pumila: camptothecin [Sirikantaramas 2008, Sirikantaramas 2015]; isorauhimbinic acid [Sirikantaramas 2015]; topotecan [Sirikantaramas 2015]; yohimbinic acid [Sirikantaramas 2015]
Source tissue in Ophiorrhiza pumila: hairy root [Sirikantaramas 2008]
Variants in Ophiorrhiza pumila: D710G (the mutant is resistant against topotecan) [Sirikantaramas 2015]
Cloning in Ophiorrhiza pumila: heterologously expressed in Escherichia coli exhibits topoisomerase activity [Sirikantaramas 2008]; expressed in Saccharomyces cerevisiae strain RS190 [Sirikantaramas 2015]
Application in Ophiorrhiza pumila: drug development (comparison of the target sites in plants exploited for obtaining additional information on drug-target interaction and for designing advanced drugs to prevent resistance in cancer cells and combat drug resistance) [Sirikantaramas 2008]
Names used in Ophiorrhiza pumila: OpTop1 [Sirikantaramas 2008]; Top1 [Sirikantaramas 2008, Sirikantaramas 2015]; Topoisomerase I [Sirikantaramas 2008]; DNA topoisomerase I [Sirikantaramas 2015]

Protein in Saccharolobus solfataricus: studied in [Valenti 2010, Valenti 2012, Bizard 2011]
Natural substrates and products in Saccharolobus solfataricus: supercoiled DNA -> ? (reverse gyrase induces unwinding of synthetic four-way junctions as well as forked DNA substrates, following a mechanism independent of both the ATPase and the strand cutting activity of the enzyme. Reverse gyrase works like an ATP-independent helix-destabilizing protein specific for branched DNA structures) [Valenti 2010]; negatively supercoiled DNA -> relaxed DNA (TopR1 can relax negative supercoils without ATP, while the extent of positive supercoiling catalyzed by TopR1 is dependent on the stoichiometry, the ATP concentration, the NaCl concentration and the assay temperature) [Bizard 2011]
Substrates and products in Saccharolobus solfataricus: negatively supercoiled DNA -> ? (ATP-independent relaxation of negatively supercoiled DNA. The lack of stimulation by ssDNA binding protein SSB suggests that ssDNA regions required for SsTop3 binding are stably exposed in the negatively supercoiled substrate at the high reaction temperature, even in the absence of ssDNA binding protein SSB) [Valenti 2012]
Metals and ions in Saccharolobus solfataricus: NaCl (when the NaCl concentration increases from 10 mM to 200 mM, positive supercoiling activity of TopR1 decreases. At 300 mM NaCl, TopR1 is no longer able to positively supercoil DNA, but it only relaxes negatively supercoiled DNA. Higher NaCl concentrations clearly inhibits the DNA relaxation catalyzed by TopR1 (400 mM). The increase of the DNA linking number catalyzed by TopR1 is inhibited with increasing salt concentration) [Bizard 2011]
Activators (+) in Saccharolobus solfataricus: the lack of stimulation by ssDNA binding protein SSB suggests that ssDNA regions required for SsTop3 binding are stably exposed in the negatively supercoiled substrate at the high reaction temperature, even in the absence of ssDNA binding protein SSB [Valenti 2012]
Function in Saccharolobus solfataricus: physiological function (reverse gyrase is a DNA topoisomerase, specific to microorganisms living at high temperatures, which comprises a type IA topoisomerase fused to an SF2 helicase-like module and catalyzes ATP hydrolysis-dependent DNA positive supercoiling. Reverse gyrase is likely involved in regulation of DNA structure and stability and might also participate in the cell response to DNA damage) [Valenti 2010]
pH optimum in Saccharolobus solfataricus: 8 (assay at) [Bizard 2011]
Temperature optimum in Saccharolobus solfataricus: 75 °C (assay at) [Valenti 2012]; 90 °C (highest activity based on the amount of positive supercoils introduced into DNA) [Bizard 2011]
Temperature range in Saccharolobus solfataricus: 60-90 °C (highest activity based on the amount of positive supercoils introduced into DNA is 90°C. The level of positive superturns introduced by TopR1 diminishes with decreasing temperature. This diminution is regular and is about four supercoils every 5°C. At 60 °C, TopR1 is essentially able to relax the negatively supercoiled substrate) [Bizard 2011]
Cloning in Saccharolobus solfataricus: expression in Escherichia coli [Valenti 2012, Bizard 2011]
Names used in Saccharolobus solfataricus: Reverse gyrase (is a DNA topoisomerase, specific to microorganisms living at high temperatures, which comprises a type IA topoisomerase fused to an SF2 helicase-like module and catalyzes ATP hydrolysis-dependent DNA positive supercoiling) [Valenti 2010]; TopR1 [Valenti 2010, Bizard 2011]; SsTop3 [Valenti 2012]; TopA [Valenti 2012]; Reverse gyrase [Bizard 2011]

Protein in Lentinula edodes: studied in [Habuka 1986]
Substrates and products in Lentinula edodes: supercoiled DNA -> relaxed closed circular DNA (relaxation) [Habuka 1986]; supercoiled DNA -> relaxed closed circular DNA (positive and negative supercoiled DNA) [Habuka 1986]
Metals and ions in Lentinula edodes: Ca2+ (effectively substituted for Mg2+ in stimulation) [Habuka 1986]; K+ (100 mM KCl stimulates 8fold) [Habuka 1986]; Mg2+ (no requirement, 10fold stimulation by 10 mM) [Habuka 1986]; Mn2+ (25% as effective as Mg2+ in stimulation) [Habuka 1986]
Inhibitors (-) in Lentinula edodes: Double-stranded DNA [Habuka 1986]; single-stranded DNA [Habuka 1986]
Subunits in Lentinula edodes: x * 71500, SDS-PAGE [Habuka 1986]
Molecular weight in Lentinula edodes: 71500 Da (x * 71500, SDS-PAGE) [Habuka 1986]; 235000 Da (gel filtration) [Habuka 1986]
pH optimum in Lentinula edodes: 7.5-8 [Habuka 1986]
pH range in Lentinula edodes: 5.5-9.5 (active in this range) [Habuka 1986]
Temperature optimum in Lentinula edodes: 32-37 °C [Habuka 1986]
Temperature range in Lentinula edodes: 20-45 °C (about 80% of maximal activity at 20°C and 45°C) [Habuka 1986]

References:
[Yamamoto 1985] Yamamoto, N.; Shishido, K.; Ogawa, H.; Sekiguchi, T.; Nosho, Y. Partial purification and characterization of type I DNA topoisomerase from Bacillus stearothermophilus (1985), J. Biochem., 97, 811-820.
[Habuka 1986] Habuka, H.K.N.; Shishido, K. Purification and characterization of type I DNA topoisomerase from Lentinus edodes (1986), FEMS Microbiol. Lett., 37, 169-172.
[Kohsaka 1989] Kohsaka, T. Purification and characterization of a DNA topoisomerase I from Bifidobacterium breve (1989), Agric. Biol. Chem., 53, 3357-3358.
[Yoshida 1991] Yoshida, T.; Nakata, T.; Ichishima, E. DNA topoisomerase I from rice: enzyme synthesis in germination, and partial purification from cultured cells (1991), Phytochemistry, 30, 3885-3887.
[Bodley 1998] Bodley, A.L.; Cumming, J.N.; Shapiro, T.A. Effects of camptothecin, a topoisomerase I inhibitor, on Plasmodium falciparum (1998), Biochem. Pharmacol., 55, 709-711.
[Minagawa 1997] Minagawa, Y.; Kigawa, J.; Irie, T.; Kanamori, Y.; Itamochi, H.; Cheng, X.; Terakawa, N. Enhanced topoisomerase I activity and increased topoisomerase II alpha content in cisplatin-resistant cancer cell lines (1997), Jpn. J. Cancer Res., 88, 1218-1223.
[Chabot 1997] Chabot, G.G. Clinical pharmacokinetics of irinotecan (1997), Clin. Pharmacokinet., 33, 245-259.
[Rodriguez-Campos 1996] Rodriguez-Campos, A.; Azorin, F.; Portugal, J. Influence of elsamicin A on the activity of mammalian topoisomerase I (1996), Biochemistry, 35, 11177-11182.
[Bakshi 2004] Bakshi, R.P.; Shapiro, T.A. RNA interference of Trypanosoma brucei topoisomerase IB: both subunits are essential (2004), Mol. Biochem. Parasitol., 136, 249-255.
[Li 2005] Li, Z.; Hiasa, H.; DiGate, R. Bacillus cereus DNA topoisomerase I and IIIalpha: purification, characterization and complementation of Escherichia coli TopoIII activity (2005), Nucleic Acids Res., 33, 5415-5425.
[Alpan 2007] Alpan, A.S.; Gunes, H.S.; Topcu, Z. 1H-Benzimidazole derivatives as mammalian DNA topoisomerase I inhibitors (2007), Acta Biochim. Pol., 54, 561-565.
[Reguera 2006] Reguera, R.M.; Redondo, C.M.; Gutierrez de Prado, R.; Perez-Pertejo, Y.; Balana-Fouce, R. DNA topoisomerase I from parasitic protozoa: a potential target for chemotherapy (2006), Biochim. Biophys. Acta, 1759, 117-131.
[Li 2006] Li, Z.; Hiasa, H.; DiGate, R. Characterization of a unique type IA topoisomerase in Bacillus cereus (2006), Mol. Microbiol., 60, 140-151.
[Sirikantaramas 2008] Sirikantaramas, S.; Yamazaki, M.; Saito, K. Mutations in topoisomerase I as a self-resistance mechanism coevolved with the production of the anticancer alkaloid camptothecin in plants (2008), Proc. Natl. Acad. Sci. USA, 105, 6782-6786.
[Topcu 2008] Topcu, Z.; Ozturk, B.; Kucukoglu, O.; Kilinc, E. Flavonoids in Helichrysum pamphylicum inhibit mammalian type I DNA topoisomerase (2008), Z. Naturforsch. C, 63, 69-74.
[Park 2011] Park, J.E.; Kim, H.I.; Park, J.W.; Park, J.K.; Lee, J.S. Cloning and biochemical characterization of Staphylococcus aureus type IA DNA topoisomerase comprised of distinct five domains (2011), Arch. Biochem. Biophys., 508, 78-86.
[Valenti 2010] Valenti, A.; Perugino, G.; Varriale, A.; D'Auria, S.; Rossi, M.; Ciaramella, M. The archaeal topoisomerase reverse gyrase is a helix-destabilizing protein that unwinds four-way DNA junctions (2010), J. Biol. Chem., 285, 36532-36541.
[Valenti 2012] Valenti, A.; de Felice, M.; Perugino, G.; Bizard, A.; Nadal, M.; Rossi, M.; Ciaramella, M. Synergic and opposing activities of thermophilic RecQ-like helicase and topoisomerase 3 proteins in Holliday junction processing and replication fork stabilization (2012), J. Biol. Chem., 287, 30282-30295.
[Bizard 2011] Bizard, A.; Garnier, F.; Nadal, M. TopR2, the second reverse gyrase of Sulfolobus solfataricus, exhibits unusual properties. (2011), J. Mol. Biol., 408, 839-849.
[Cortopassi 2014] Cortopassi, W.A.; Penna-Coutinho, J.; Aguiar, A.C.; Pimentel, A.S.; Buarque, C.D.; Costa, P.R.; Alves, B.R.; Franca, T.C.; Krettli, A.U. Theoretical and experimental studies of new modified isoflavonoids as potential inhibitors of topoisomerase I from Plasmodium falciparum (2014), PLoS ONE, 9, e91191.
[Kupriyanova 2017] Kupriyanova, E.V.; Albert, E.V.; Bliznina, A.I.; Mamoshina, P.O.; Ezhova, T.A. Arabidopsis DNA topoisomerase I alpha is required for adaptive response to light and flower development (2017), Biol. Open, 6, 832-843 .
[Sirikantaramas 2015] Sirikantaramas, S.; Meeprasert, A.; Rungrotmongkol, T.; Fuji, H.; Hoshino, T.; Sudo, H.; Yamazaki, M.; Saito, K. Structural insight of DNA topoisomerases I from camptothecin-producing plants revealed by molecular dynamics simulations (2015), Phytochemistry, 113, 50-56 .
[Liu 2014] Liu, X.; Gao, L.; Dinh, T.T.; Shi, T.; Li, D.; Wang, R.; Guo, L.; Xiao, L.; Chen, X. DNA topoisomerase I affects polycomb group protein-mediated epigenetic regulation and plant development by altering nucleosome distribution in Arabidopsis (2014), Plant Cell, 26, 2803-2817 .